Type: protein
Organism: Homo sapiens

Curated causal relations that act on it:
- SRC (Proto-oncogene tyrosine-protein kinase Src) up-regulates [this protein] by phosphorylation at Tyr187 (FSEEIRFyQLGEEAM), Tyr499 (EGEEQSQyMHVGSCQ).
  Evidence (PMID 11812778; Homo sapiens): The shaker family k+ channel protein, kv1.3, is tyrosine phosphorylated by v-src kinase at tyr137 and tyr449 to modulate current magnitude and kinetic properties.
- NTRK2 (BDNF/NT-3 growth factors receptor) down-regulates [this protein] by phosphorylation at Tyr162 (SFDAILYyYQSGGRI), Tyr161 (PSFDAILyYYQSGGR), Tyr163 (FDAILYYyQSGGRIR).
  Evidence (PMID 19166614; Homo sapiens, neuron, kidney): Previously we have shown that acute brain-derived neurotrophic factor (bdnf) activation of neurotrophin receptor tyrosine kinase b (trkb) suppresses the shaker voltage-gated potassium channel (kv1.3) via phosphorylation of multiple tyrosine residues in the n and c terminal aspects of the channel protein.

Regulated entity: KCNA3
Identifier: P22001
Protein name: Potassium voltage-gated channel subfamily A member 3